Classes of drugs that modulate the cGMP-PKG pathway in relation to SERCA2a within cardiac myocytes (cardiomyocytes)
Drug Targets for Heart Failure with Preserved Ejection Fraction: A Mechanistic Approach and Review of Contemporary Clinical Trials. Ravi B. Patel, et al. Annu Rev Pharmacol Toxicol. 2019 Jan 6;59:41-63. PMC6327844, Figure 2

Classes of drugs that modulate the cGMP-PKG pathway in relation to SERCA2a within cardiac myocytes (cardiomyocytes). cGMP is produced by sGC, which is activated by NO, or by the transmembrane pGC, which is activated by natriuretic peptides (ANP, BNP). Class of NO and nitroxyl donors is shown (①). sGC stimulators (②) target only nonoxidized sGC (Fe2+); in contrast, sGC activators (③) target oxidized sGC (Fe3+) by ROS. NEPs responsible for ANP and BNP breakdown are indicated (④). PDE5 operates the breakdown of cGMP produced by sGC, while PDE9 is responsible for the breakdown of cGMP produced by pGC (⑤). Abbreviations: 5’GMP, guanosine 5’-monophosphate; Ang-II, angiotensin-Π; ANP, atrial natriuretic peptide; BNP, brain natriuretic peptide; cGMP, cyclic guanosine monophosphate; ECM, extracellular matrix; ET-1, endothelin-1; GTP, guanosine triphosphate; HFpEF, heart failure with preserved ejection fraction; IC, intracellular; LTCC, L-type calcium channel; NEP, inhibitor of neprilysin; NO, nitric oxide; P, phosphate group; PDE5, phosphodiesterase 5; pGC, particulate guanylate cyclase; PKG, protein kinase G; PLB, phospholamban; ROS, reactive oxygen species; RyR2, ryanodine receptor 2; SERCA2a, sarco-/endoplasmic reticulum calcium ATPase 2a; sGC, soluble guanylate cyclase; SR, sarco-/endoplasmic reticulum; T-tubule, transverse tubule; TGF-β, transforming growth factor-β. Figure adapted with permission from Kovacs et al. (12; https://creativecommons.Org/licenses/by/4.0/).
